Relations of Homo sapiens ATP6V1G1 in HumanCyc, through Pathway Commons
Pathway Commons derived these pairs by rule from the database's reactions. Any PMIDs belong to those reactions, and may not test the pair.

ATP6V1G1 catalyses a step that follows the step catalysed by AK1 [PMID 40615, 9572882, 9916796, 10888887, 11912132, 17662945 and 3 more]; AK2 [PMID 9572882, 9916796, 10888887, 18157129, 18632794, 19113919]; AK3 [PMID 9572882, 9916796, 10888887, 18157129, 18632794, 19113919]; AK4 [PMID 9572882, 9916796, 10888887, 18157129, 18632794, 19113919]; AK5 [PMID 9572882, 9916796, 10215863, 10888887, 18157129, 18632794 and 1 more]; AK7 [PMID 9572882, 9916796, 10888887, 18157129, 18632794, 19113919]; AK8 [PMID 9572882, 9916796, 10888887, 18157129, 18632794, 19113919]; DNM1 [PMID 9572882, 9916796, 10888887, 18157129, 18632794, 19113919]; DNM1L [PMID 9572882, 9916796, 10888887, 18157129, 18632794, 19113919]; DNM2 [PMID 9572882, 9916796, 10888887, 18157129, 18632794, 19113919]; DNM3 [PMID 9572882, 9916796, 10888887, 18157129, 18632794, 19113919]; GUK1 [PMID 177353, 211390, 6248551, 8663313, 9572882, 9916796 and 5 more]; LHPP [PMID 9572882, 9916796, 10888887, 18157129, 18632794, 19113919]; LSG1 [PMID 9572882, 9916796, 10888887, 18157129, 18632794, 19113919]; MTG1 [PMID 9572882, 9916796, 10888887, 18157129, 18632794, 19113919]; NADK [PMID 9572882, 9916796, 10888887, 11594753, 18157129, 18632794 and 1 more]; NAXD [PMID 9572882, 9916796, 10888887, 18157129, 18632794, 19113919 and 1 more]; NME1 [PMID 9572882, 9916796, 9924799, 10224039, 10888887, 12628346 and 3 more]; NME2 [PMID 9572882, 9916796, 9924799, 10224039, 10888887, 12628346 and 3 more]; NME2P1 [PMID 9572882, 9916796, 10888887, 18157129, 18632794, 19113919]; NME3 [PMID 9572882, 9916796, 10224039, 10888887, 12628346, 18157129 and 2 more]; NME4 [PMID 9098850, 9572882, 9916796, 10224039, 10888887, 12628346 and 3 more]; NME5 [PMID 9572882, 9916796, 10224039, 10888887, 12628346, 18157129 and 2 more]; NME6 [PMID 9572882, 9916796, 10224039, 10888887, 12628346, 18157129 and 2 more]; NME7 [PMID 9572882, 9916796, 10224039, 10888887, 12628346, 18157129 and 2 more].
ATP6V1G1 catalyses a step that follows the step catalysed by NOCT [PMID 9572882, 9916796, 10888887, 18157129, 18632794, 19113919 and 1 more]; NTPCR [PMID 9572882, 9916796, 10888887, 17291528, 18157129, 18632794 and 1 more]; PPA1 [PMID 9572882, 9916796, 10888887, 18157129, 18632794, 19113919]; PPA2 [PMID 9572882, 9916796, 10888887, 18157129, 18632794, 19113919]; PRUNE1 [PMID 9572882, 9916796, 10888887, 18157129, 18632794, 19113919].
ATP6V1G1 catalyses a step that precedes the step catalysed by ADCY1 [PMID 9572882, 9916796, 10888887, 18157129, 18632794, 19113919]; ADCY10 [PMID 9572882, 9916796, 10888887, 18157129, 18632794, 19113919]; ADCY2 [PMID 9572882, 9916796, 10888887, 18157129, 18632794, 19113919]; ADCY3 [PMID 9572882, 9916796, 10888887, 18157129, 18632794, 19113919]; ADCY4 [PMID 9572882, 9916796, 10888887, 18157129, 18632794, 19113919]; ADCY5 [PMID 9572882, 9916796, 10888887, 18157129, 18632794, 19113919]; ADCY6 [PMID 9572882, 9916796, 10888887, 18157129, 18632794, 19113919]; ADCY7 [PMID 9572882, 9916796, 10888887, 18157129, 18632794, 19113919]; ADCY8 [PMID 9572882, 9916796, 10888887, 18157129, 18632794, 19113919]; ADCY9 [PMID 9572882, 9916796, 10888887, 18157129, 18632794, 19113919]; CGAS [PMID 9572882, 9916796, 10888887, 18157129, 18632794, 19113919 and 1 more]; ENTPD1 [PMID 8529670, 8955160, 9572882, 9916796, 10888887, 18157129 and 2 more]; ENTPD3 [PMID 9572882, 9916796, 10888887, 18157129, 18632794, 19113919]; ENTPD8 [PMID 9572882, 9916796, 10888887, 18157129, 18632794, 19113919]; NADK [PMID 9572882, 9916796, 10888887, 11594753, 18157129, 18632794 and 1 more]; NME1 [PMID 9572882, 9916796, 9924799, 10224039, 10888887, 12628346 and 3 more]; NME2 [PMID 9572882, 9916796, 9924799, 10224039, 10888887, 12628346 and 3 more]; NME2P1 [PMID 9572882, 9916796, 10888887, 18157129, 18632794, 19113919]; NME3 [PMID 9572882, 9916796, 10224039, 10888887, 12628346, 18157129 and 2 more]; NME4 [PMID 9098850, 9572882, 9916796, 10224039, 10888887, 12628346 and 3 more]; NME5 [PMID 9572882, 9916796, 10224039, 10888887, 12628346, 18157129 and 2 more]; NME6 [PMID 9572882, 9916796, 10224039, 10888887, 12628346, 18157129 and 2 more]; NME7 [PMID 9572882, 9916796, 10224039, 10888887, 12628346, 18157129 and 2 more]; OAS1 [PMID 3753689, 9572882, 9916796, 10888887, 18157129, 18632794 and 1 more]; OAS2 [PMID 3350819, 9572882, 9916796, 10888887, 18157129, 18632794 and 1 more].
ATP6V1G1 catalyses a step that precedes the step catalysed by OAS3 [PMID 3350819, 9572882, 9880533, 9916796, 10888887, 18157129 and 2 more].